L-threonine biosynthesis in Buchnera aphidicola subsp. Acyrthosiphon pisum (strain 5A)

Class: Amino-acid biosynthesis

Sub-pathway: L-threonine from L-aspartate
Step 4 of 5: Homoserine kinase, gene thrB (BUAP5A_190), UniProt B8D8Z2, EC 2.7.1.39
  L-homoserine + ATP = O-phospho-L-homoserine + ADP + H(+) [RHEA:13985]
  Location: Cytoplasm
  Evidence for the pathway: by sequence model
